MNXR195929: reaction in the MetaNetX namespace

Reaction: dTDP-L-oleandrose + Avermectin A1b monosaccharide = Avermectin A1b + dTDP + 3 H(+)
Mass and charge balanced.
EC numbers: 2.4.1.-

The same reaction in each source database:
- KEGG R06499: Avermectin A1b monosaccharide + dTDP-L-oleandrose <=> Avermectin A1b + dTDP
